Organism: Homo sapiens

Complexes listed under this subunit:
[this subunit] x2 [PDB; PDB:3rpn, PDB:3rpp, PDB:1yzx]

Subunit: GSTK1